# CFAP68
Organism: Homo sapiens
Identifier: Q9H5F2
Protein name: Cilia- and flagella-associated protein 68

Regulation collected from pathway and interaction resources:
1. Binding partners, no direction known: SETDB1 [HPRD, SPIKE; PMID 16169070]

Intercellular roles and location: intracellular